Organism: Homo sapiens

Ligands in cell-cell communication lists:
PRL (Prolactin): listed by CellCall (via LIANA), CellChatDB (via LIANA), CellChatDB v2, CellPhoneDB (via LIANA), CellPhoneDB v5, CellTalkDB, Cellinker (via LIANA), ConnectomeDB2025, HPMR (via LIANA), ICELLNET (via LIANA), ICELLNET v2, LIANA consensus, LRdb, NicheNet v1, NicheNet v2, OmniPath ligrecextra, Pavlicev 2017, Qiao 2014, Ramilowski 2015, connectomeDB2020, iTALK; PRL signalling; secreted signaling; KEGG: hsa04060; Signaling by Prolactin; ligand-receptor; Cytokine: type 1; secreted ligand; literature supported; stimulation; PMID 23192981, 12580759, 18467331, 2558309, 11356126, 9626554, 10966654, 7984244, 22325776, 15082796, 23048206, 24243840, 18253483, 10585417, 9175708, 29145629, 21889455, 20053995, 16556730, 18988627, 20889499, 23331499, 16546209
GH1 (Somatotropin): listed by CellCall (via LIANA), CellChatDB (via LIANA), CellChatDB v2, CellPhoneDB (via LIANA), CellTalkDB, Cellinker (via LIANA), ConnectomeDB2025, LIANA consensus, LRdb, NicheNet v2, OmniPath ligrecextra, Pavlicev 2017, Qiao 2014, Ramilowski 2015, connectomeDB2020, iTALK; GH signalling; secreted signaling; secreted ligand; literature supported; stimulation; PMID 23192981, 27003442, 9556914, 7984244, 31100495, 15082796, 24243840, 29145629, 20053995, 23331499, 16546209
CSH1 (Chorionic somatomammotropin hormone 1): listed by CellCall (via LIANA), CellTalkDB, Cellinker (via LIANA), Guide to Pharmacology (via LIANA), LIANA consensus, LRdb, NicheNet v1, NicheNet v2, OmniPath ligrecextra, Pavlicev 2017, Ramilowski 2015, connectomeDB2020, iTALK; secreted ligand; literature supported; stimulation; PMID 10966654, 17145710
CSH2 (Chorionic somatomammotropin hormone 2): listed by CellCall (via LIANA), CellTalkDB, Cellinker (via LIANA), Guide to Pharmacology (via LIANA), LIANA consensus, LRdb, NicheNet v1, NicheNet v2, OmniPath ligrecextra, Pavlicev 2017, Ramilowski 2015, iTALK; literature supported; stimulation; PMID 26198319, 32196115
CSHL1 (Chorionic somatomammotropin hormone-like 1): listed by CellPhoneDB (via LIANA), Guide to Pharmacology (via LIANA), LIANA consensus, LRdb, NicheNet v1, NicheNet v2, OmniPath ligrecextra, Pavlicev 2017, Ramilowski 2015, iTALK; literature supported; stimulation
HBEGF (Proheparin-binding EGF-like growth factor): listed by CellTalkDB, LIANA consensus, LRdb, NicheNet v1, OmniPath ligrecextra, Ramilowski 2015, iTALK; putative; predicted; growth factor; PMID 32196115
IMPG2 (Interphotoreceptor matrix proteoglycan 2): listed by Cellinker (via LIANA), LIANA consensus, NicheNet v2
GH2 (Growth hormone variant): listed by NicheNet v2, Pavlicev 2017
CADM3 (Cell adhesion molecule 3): listed by NicheNet v2
CSF1R (Macrophage colony-stimulating factor 1 receptor): listed by Cellinker (via LIANA)
EMC1 (ER membrane protein complex subunit 1): listed by NicheNet v2
NCR2 (Natural cytotoxicity triggering receptor 2): listed by NicheNet v2

Receptor: PRLR
Protein name: Prolactin receptor